# Cupincin (UniProt B8AL97, HMDBP13981); also called 52 kDa globulin-like protein

Organism: Oryza sativa Indica Group
EC: 3.4.-.-
Specific function: Seed storage protein (Probable). Globulin-like protein that acts as zinc metalloprotease. Cleaves specifically between Leu-15 and Tyr-16 of insulin B chain, and Gln-1 and Leu-2 of neurotensin (NT) peptide in vitro. May play a role as an initiating endopeptidase in germinating seeds (PubMed:27064905).
Domains: Cupin_1 (PF00190)

## Associated metabolites
Neurotensin

## Gene Ontology
Biological process: protein homotrimerization
Cellular component: extracellular space
Molecular function: zinc ion binding; metalloendopeptidase activity; nutrient reservoir activity; IgE binding

## References
PMID 15685292, PMID 23763241, PMID 27064905